Pathway figure: Ginsenoside Prolongs the Lifespan of C. elegans via Lipid Metabolism and Activating the Stress Response Signaling Pathway
Paper: Ginsenoside Prolongs the Lifespan of C. elegans via Lipid Metabolism and Activating the Stress Response Signaling Pathway. Xiaoxuan Yu, et al. Int J Mol Sci. 2021 Sep;22(18):9668. PMC8465798, F11
Text mining of the figure suggests these Caenorhabditis elegans genes: daf-16, sod-3, hsf-1, hsp-16.2, daf-12, nhr-80, fat-6, fard-1

Caption: Schematic representation of the mechanism of the TG-extended lifespan.
